MNXR206685: reaction in the MetaNetX namespace

Reaction: 3(S),12(S)-dihydroxy-5-oxo-eicosa-8E,10E,14Z-trienoyl-CoA = 5-oxo-12(S)-hydroxy-eicosa-2E,8E,10E,14Z-tetraenoyl-CoA + H2O
Mass and charge balanced.

The same reaction in each source database:
- VMH RE3344M: Water + 5-oxo-12(S)-hydroxy-eicosa-2E,8E,10E,14Z-tetraenoyl-CoA => 3(S),12(S)-dihydroxy-5-oxo-eicosa-8E,10E,14Z-trienoyl-CoA
- VMH RE3344X: Water + 5-oxo-12(S)-hydroxy-eicosa-2E,8E,10E,14Z-tetraenoyl-CoA => 3(S),12(S)-dihydroxy-5-oxo-eicosa-8E,10E,14Z-trienoyl-CoA
